Organism: Bacillus subtilis 168
Source: SubtiWiki

Genes in order:
1. xtmA (BSU_12570): PBSX terminase (small subunit)
2. xtmB (BSU_12580): PBSX terminase (large subunit)
3. xkdE (BSU_12590): unknown
4. xkdF (BSU_12600): unknown
5. xkdG (BSU_12610): unknown
6. xkdH (BSU_12620): unknown
7. xkdI (BSU_12630): unknown
8. xkdJ (BSU_12640): unknown
9. xkdK (BSU_12650): unknown
10. xkdM (BSU_12660): unknown
11. xkdN (BSU_12671): unknown
12. xkzB (BSU_12672): unknown
13. xkdO (BSU_12680): unknown
14. xkdP (BSU_12690): unknown
15. xkdQ (BSU_12700): unknown
16. xkdR (BSU_12710): unknown
17. xkdS (BSU_12720): unknown
18. xkdT (BSU_12730): unknown
19. xkdU (BSU_12740): unknown
20. xkzA (BSU_12749): unknown
21. xkdV (BSU_12750): unknown
22. xkdW (BSU_12760): unknown
23. xkdX (BSU_12770): unknown
24. xepA (BSU_12780): PBSX prophage lytic exoenzyme
25. xhlA (BSU_12790): unknown
26. xhlB (BSU_12800): putative holin
27. xlyA (BSU_12810): N-acetylmuramoyl-L-alanine amidase

Sigma factor: xpf

Operon: xtmA to xlyA operon
